OptFlux repository model iWV1314: Glutamate and glutamine metabolism
Organism: an organism that the file does not name
35 reactions and 30 genes.

1. Succinate-semialdehyde dehydrogenase (r678), EC 1.2.1.16
   H2O_H2O + succinate semialdehyde_C4H6O3 + NAD(+)_C21H27N7O14P2 → NADH_C21H29N7O14P2 + succinate_C4H6O4  (cytosol)
   Genes: AO090005001383

2. NAD-dependent glutamate dehydrogenase (r685), EC 1.4.1.2
   L-glutamate_C5H9NO4 + NAD(+)_C21H27N7O14P2 ⇌ NADH_C21H29N7O14P2 + 2-oxoglutarate_C5H6O5 + NH3_H3N  (cytosol)
   Genes: AO090001000717

3. NADPH-dependent glutamate synthase (r684), EC 1.4.1.13
   2-oxoglutarate_C5H6O5 + NADPH_C21H30N7O17P3 + L-glutamine_C5H10N2O3 → 2 L-glutamate_C5H9NO4 + NADP(+)_C21H28N7O17P3  (cytosol)
   Genes: AO090012000988

4. Glutamate decarboxylase (r675), EC 4.1.1.15
   L-glutamate_C5H9NO4 → gamma-aminobutyrate_C4H9NO2 + CO2_CO2  (cytosol)
   Genes: AO090005000704

5. Glutamate decarboxylase (r674), EC 4.1.1.15
   L-glutamate_C5H9NO4 → gamma-aminobutyrate_C4H9NO2 + CO2_CO2  (cytosol)
   Genes: AO090003000666

6. Glutamate decarboxylase (r673), EC 4.1.1.15
   L-glutamate_C5H9NO4 → gamma-aminobutyrate_C4H9NO2 + CO2_CO2  (cytosol)
   Genes: AO090005000539

7. Glutamate decarboxylase (r672), EC 4.1.1.15
   L-glutamate_C5H9NO4 → gamma-aminobutyrate_C4H9NO2 + CO2_CO2  (cytosol)
   Genes: AO090103000342

8. Glutamine synthetase (r693), EC 6.3.1.2
   NH3_H3N + L-glutamate_C5H9NO4 + ATP_C10H16N5O13P3 → phosphate_H3O4P + ADP_C10H15N5O10P2 + L-glutamine_C5H10N2O3  (cytosol)
   Genes: AO090009000269

9. Glutaminase (r697), EC 3.5.1.2
   L-glutamine_C5H10N2O3 → NH3_H3N + L-glutamate_C5H9NO4  (cytosol)
   Genes: AO090020000289

10. Glutamine synthetase (r696), EC 6.3.1.2
   NH3_H3N + L-glutamate_C5H9NO4 + ATP_C10H16N5O13P3 → phosphate_H3O4P + ADP_C10H15N5O10P2 + L-glutamine_C5H10N2O3  (cytosol)
   Genes: AO090011000308

11. Glutaminase (r698), EC 3.5.1.2
   L-glutamine_C5H10N2O3 → NH3_H3N + L-glutamate_C5H9NO4  (cytosol)
   Genes: AO090003000638

12. Glutamine synthetase (r695), EC 6.3.1.2
   NH3_H3N + L-glutamate_C5H9NO4 + ATP_C10H16N5O13P3 → phosphate_H3O4P + ADP_C10H15N5O10P2 + L-glutamine_C5H10N2O3  (cytosol)
   Genes: AO090026000090

13. Glutaminase (r699), EC 3.5.1.2
   L-glutamine_C5H10N2O3 → NH3_H3N + L-glutamate_C5H9NO4  (cytosol)
   Genes: AO090001000625

14. Glutamine synthetase (r694), EC 6.3.1.2
   NH3_H3N + L-glutamate_C5H9NO4 + ATP_C10H16N5O13P3 → phosphate_H3O4P + ADP_C10H15N5O10P2 + L-glutamine_C5H10N2O3  (cytosol)
   Genes: AO090009000558

15. Glucosamine-fructose-6-phosphate aminotransferase (r701), EC 2.6.1.16
   beta-D-fructofuranose 6-phosphate_C6H13O9P + L-glutamine_C5H10N2O3 → D-glucosamine 6-phosphate_C6H14NO8P + L-glutamate_C5H9NO4  (cytosol)
   Genes: AO090003000003

16. Glucosamine-phosphate N-acetyltransferase (r690), EC 2.3.1.4
   D-glucosamine 6-phosphate_C6H14NO8P + acetyl-CoA_C23H38N7O17P3S ⇌ coenzyme A_C21H36N7O16P3S + N-acetyl-D-glucosamine 6-phosphate_C8H16NO9P  (cytosol)
   Genes: AO090023000785

17. Glucosamine-phosphate N-acetyltransferase (r689), EC 2.3.1.4
   D-glucosamine 6-phosphate_C6H14NO8P + acetyl-CoA_C23H38N7O17P3S ⇌ coenzyme A_C21H36N7O16P3S + N-acetyl-D-glucosamine 6-phosphate_C8H16NO9P  (cytosol)
   Genes: AO090120000132

18. N-acetylglucosamine-phosphate mutase (r691), EC 5.4.2.3
   N-acetyl-D-glucosamine 6-phosphate_C8H16NO9P ⇌ N-acetyl-D-glucosamine 1-phosphate_C8H16NO9P  (cytosol)
   Genes: AO090001000429

19. Glutamate dehydrogenase (r687), EC 1.4.1.4
   H2O_H2O + L-glutamate_C5H9NO4 + NADP(+)_C21H28N7O17P3 ⇌ 2-oxoglutarate_C5H6O5 + NH3_H3N + NADPH_C21H30N7O17P3  (cytosol)
   Genes: AO090023000923

20. Glutamate dehydrogenase (r688), EC 1.4.1.4
   H2O_H2O + L-glutamate_C5H9NO4 + NADP(+)_C21H28N7O17P3 ⇌ 2-oxoglutarate_C5H6O5 + NH3_H3N + NADPH_C21H30N7O17P3  (cytosol)
   Genes: AO090023000579

21. Glutamyl-tRNA synthetase (r704), EC 6.1.1.17
   transfer RNA + L-glutamate_C5H9NO4 + ATP_C10H16N5O13P3 → L-glutamyl-tRNA(Glu) + AMP_C10H14N5O7P + diphosphate_H4O7P2  (cytosol)
   Genes: AO090102000566

22. Glutaminase (r700), EC 3.5.1.2
   L-glutamine_C5H10N2O3 → NH3_H3N + L-glutamate_C5H9NO4  (cytosol)
   Genes: AO090001000626

23. Glucosamine-fructose-6-phosphate aminotransferase (r702), EC 2.6.1.16
   beta-D-fructofuranose 6-phosphate_C6H13O9P + L-glutamine_C5H10N2O3 → D-glucosamine 6-phosphate_C6H14NO8P + L-glutamate_C5H9NO4  (cytosol)
   Genes: AO090003001475

24. Glutaminyl-tRNA synthetase (r705), EC 6.1.1.18
   transfer RNA + ATP_C10H16N5O13P3 + L-glutamine_C5H10N2O3 → AMP_C10H14N5O7P + L-glutaminyl-tRNA(Gln) + diphosphate_H4O7P2  (cytosol)
   Genes: AO090701000597

25. Succinate-semialdehyde dehydrogenase (r680), EC 1.2.1.16
   NADP(+)_C21H28N7O17P3 + succinate semialdehyde_C4H6O3 → succinate_C4H6O4 + NADPH_C21H30N7O17P3  (cytosol)
   Genes: AO090009000135

26. Succinate-semialdehyde dehydrogenase (r682), EC 1.2.1.16
   NADP(+)_C21H28N7O17P3 + succinate semialdehyde_C4H6O3 → succinate_C4H6O4 + NADPH_C21H30N7O17P3  (cytosol)
   Genes: AO090005001383

27. Succinate-semialdehyde dehydrogenase (r681), EC 1.2.1.16
   NADP(+)_C21H28N7O17P3 + succinate semialdehyde_C4H6O3 → succinate_C4H6O4 + NADPH_C21H30N7O17P3  (cytosol)
   Genes: AO090023000754

28. Succinate-semialdehyde dehydrogenase (r683), EC 1.2.1.16
   NADP(+)_C21H28N7O17P3 + succinate semialdehyde_C4H6O3 → succinate_C4H6O4 + NADPH_C21H30N7O17P3  (cytosol)
   Genes: AO090020000216

29. Succinate-semialdehyde dehydrogenase (r679), EC 1.2.1.16
   H2O_H2O + succinate semialdehyde_C4H6O3 + NAD(+)_C21H27N7O14P2 → NADH_C21H29N7O14P2 + succinate_C4H6O4  (cytosol)
   Genes: AO090020000216

30. Succinate-semialdehyde dehydrogenase (r676), EC 1.2.1.16
   H2O_H2O + succinate semialdehyde_C4H6O3 + NAD(+)_C21H27N7O14P2 → NADH_C21H29N7O14P2 + succinate_C4H6O4  (cytosol)
   Genes: AO090009000135

31. Succinate-semialdehyde dehydrogenase (r677), EC 1.2.1.16
   H2O_H2O + succinate semialdehyde_C4H6O3 + NAD(+)_C21H27N7O14P2 → NADH_C21H29N7O14P2 + succinate_C4H6O4  (cytosol)
   Genes: AO090023000754

32. Glutaminyl-tRNA synthetase (r706), EC 6.1.1.18
   transfer RNA + L-glutamine_C5H10N2O3 + ATP_C10H16N5O13P3 → L-glutaminyl-tRNA(Gln) + diphosphate_H4O7P2 + AMP_C10H14N5O7P  (mitochondria)
   Genes: AO090003000698

33. 4-aminobutyrate aminotransferase (r692), EC 2.6.1.19
   gamma-aminobutyrate_C4H9NO2 + 2-oxoglutarate_C5H6O5 → L-glutamate_C5H9NO4 + succinate semialdehyde_C4H6O3  (mitochondria)
   Genes: AO090701000206

34. NAD-dependent glutamate dehydrogenase (r686), EC 1.4.1.2
   NAD(+)_C21H27N7O14P2 + L-glutamate_C5H9NO4 ⇌ NH3_H3N + NADH_C21H29N7O14P2 + 2-oxoglutarate_C5H6O5  (mitochondria)
   Genes: AO090001000717

35. Glutamyl-tRNA synthetase (r703), EC 6.1.1.17
   transfer RNA + ATP_C10H16N5O13P3 + L-glutamate_C5H9NO4 → diphosphate_H4O7P2 + L-glutamyl-tRNA(Glu) + AMP_C10H14N5O7P  (mitochondria)
   Genes: AO090102000234